BCAA-dehydrogenase-3MB-DH-lipoyl (cpd22417) in ModelSEED biochemistry

formula C20H37N2O3R2S2, charge 1; SMILES *CC(=O)[C@H](CCCCNC(=O)CCCC[C@@H](S)CCSC(=O)CC(C)C)[NH2+]*

Synonyms: a [apo BCAA dehydrogenase E2 protein] N6-S-[3-methylbutanoyl]dihydrolipoyl-L-lysine

MetaCyc BCAA-dehydrogenase-3MB-DH-lipoyl

Formed in:
- H+ + 4MOP + BCAA-dehydrogenase-lipoyl <=> CO2 + BCAA-dehydrogenase-3MB-DH-lipoyl (rxn19992, EC 1.2.4.4)
Consumed in:
- CoA + BCAA-dehydrogenase-3MB-DH-lipoyl <=> Isovaleryl-CoA + BCAA-dehydrogenase-DH-lipoyl (rxn19952, EC 2.3.1.168)